Reaction: tetradecanoate + sn-glycerol 3-phosphate = 2-tetradecanoyl-sn-glycerol 3-phosphate + H2O
Not balanced or not checked.
Compounds:
- tetradecanoate (MNXM314; chebi:30807), C14H27O2, charge -1, SMILES CCCCCCCCCCCCCC(=O)[O-]
- sn-glycerol 3-phosphate (MNXM66; chebi:57597), C3H7O6P, charge -2, SMILES O=P([O-])([O-])OC[C@H](O)CO
- 2-tetradecanoyl-sn-glycerol 3-phosphate (MNXM5491; biggM:2tdecg3p)
- H2O (WATER; mnx:WATER), H2O, charge 0, SMILES [H]O[H]

The same reaction in each source database:
- BiGG: Glycerol 3-phosphate + 2 H+ + Tetradecanoate (n-C14:0) = 2-tetradecanoyl-sn-glycerol 3-phosphate + H2O H2O
- ModelSEED: H2O + 2-tetradecanoyl-sn-glycerol 3-phosphate = 2 H+ + Glycerol-3-phosphate + Myristic acid

Names: Lysophospholipase L2 (2-acylglycerophosphotidate, n-C14:0); LPLIPAL2A140; lysophospholipase
EC numbers: 3.1.1.5 (lysophospholipase)
Source identifiers: BiGG LPLIPAL2A140, ModelSEED rxn08818
MetaNetX MNXR101163
